MNXR184943: reaction in the MetaNetX namespace

Reaction: alpha-D-fructose (MNXM1105811) [side 1] + H(+) (MNXM1) [side 2] + N(pros)-phospho-L-histidine residue (MNXM726468) [side 2] = alpha-D-fructofuranose 1-phosphate (MNXM148874) [side 2] + Protein-Histidines (MNXM680853) [side 2]
Mass and charge balanced. Transport between compartments.

The same reaction in each source database:
- ModelSEED rxn43066: alpha-D-fructofuranose [outside] + PTSH-PHOSPHORYLATED [inside] = Protein-Histidines [inside] + alpha-D-fructofuranose 1-phosphate [inside]
